Causal activity model. Organism: Homo sapiens.

1. peptide crotonyltransferase activity, enabled by KAT5 [direct assay: PMID 34608293]
   input: MAPRE1 [PMID 34608293]
   occurs in: mitotic spindle pole [PMID 34608293]
   part of: establishment of mitotic spindle orientation [PMID 34608293]
   directly positively regulates (+) step 3 (MAPRE1 microtubule plus-end binding) [direct assay: PMID 34608293]

2. protein decrotonylase activity, enabled by HDAC3 [direct assay: PMID 34608293]
   input: MAPRE1 [PMID 34608293]
   part of: establishment of mitotic spindle orientation [PMID 34608293]
   directly negatively regulates (-) step 3 (MAPRE1 microtubule plus-end binding) [direct assay: PMID 34608293]

3. microtubule plus-end binding, enabled by MAPRE1 [direct assay: PMID 34608293]
   occurs in: mitotic spindle pole [PMID 34608293]
   part of: establishment of mitotic spindle orientation [PMID 34608293]

Gene products: HDAC3, KAT5, MAPRE1

Model: Crotonylation and decrotonylation of EB1/MAPRE1 by KAT5 and HDAC3 (Human)